Pathway figure: Plasma triacylglycerols are biomarkers of Beta-cell function in mice and humans
Paper: Plasma triacylglycerols are biomarkers of β-cell function in mice and humans. Ana Rodríguez Sánchez-Archidona, et al. Mol Metab. 2021 Dec;54:101355. PMC8602044, F4
Automatic matches of the figure's words to Homo sapiens gene names (unchecked): ST3GAL3, PIP4K2C, NDUFAB1, HADHA, HSD17B12, ST3GAL1, GALC, PLA2G12A, PIP4P2, HSD3B2, CERK, AGPAT5, NEU3, TTC7B, HSD17B11, DEGS2, AGPAT4, ABHD6, PITPNC1, VDR, GPD1, TPI1, NDUFS5, NDUFS2, NDUFV2, NDUFS6, NDUFA3, NDUFV3, NDUFA5, COXFA4, NDUFA10, NDUFA9, NDUFA13, NDUFB3, NDUFB4, NDUFB5, NDUFB9, UQCRH, UQCRC2, UQCRB, COX6C, COX7A2, COX7C, COX7B, ATP5PB, COX6B1
Automatic matches of the figure's words to Mus musculus gene names (unchecked): St3gal3, Pip4k2c, Ndufab1, Hadha, Hsd17b12, St3gal1, Rab7, Galc, Pla2g12a, Pip4p2, Hsd3b2, Cerk, Agpat5, Neu3, Ttc7b, Hsd17b11, Hoxa, Degs2, Agpat4, Abhd6, Pitpnc1, Vdr, Gpd1, Tpi1, H20, Il1, Ndufs5, Ndufs2, Ndufv2, Ndufs6, Ndufa3, Ndufv3, Ndufa5, Coxfa4, Ndufa10, Ndufa9, Ndufa13, Ndufb3, Ndufb4, Ndufb5, Ndufb9, Uqcrh, Uqcrc2, Uqcrb, Cox6c, Cox7a2, Cox7c, Cox7b, Atp5pb, Cox6b1

Caption: Plasma TAGs correlate with islet lipid signaling and oxidative phosphorylation pathways. A. Genes of the “lipid signaling” term of the black module and their Spearman correlation coefficients with plasma TAGs (shown only for correlations with adjusted p-values <0.05 and |rho|≥0.4). These genes encoded enzymes contributing to the phospholipids (blue), phosphatidylinositol (green), and sphingolipids (orange) metabolic pathways. B. Scheme of the oxidative phosphorylation pathway with, in blue boxes, the genes of the “oxidative phosphorylation” term of the blue and cyan modules. C. Spearman correlation coefficients between expression of the “oxidative phosphorylation” genes and plasma TAGs.
